superpathway of (Kdo)2-lipid A biosynthesis in Zea mays
Subsystem of Published model iRS1563, a genome-scale metabolic model of Zea mays. It holds 1 reaction and 1 gene.
The model file names no subsystems; reactions are grouped by the subsystem or pathway that their identifiers have in BiGG, VMH, KEGG or MetaCyc, so a group may be only a fragment of its pathway.

1. D-arabinose-5-phosphate aldose-ketose-isomerase (R01530_c)
   D-Arabinose 5-phosphate ⇌ D-Ribulose 5-phosphate  (cytoplasm)
   Genes: LOC100273566 [GRMZM2G024482]